Pathway: isopentenyl diphosphate biosynthesis via DXP pathway
Organism: Mycoplasmoides gallisepticum (strain R(low / passage 15 / clone 2)) (Mycoplasma gallisepticum)

Class: Isoprenoid biosynthesis

Sub-pathway: isopentenyl diphosphate from 1-deoxy-D-xylulose 5-phosphate
Step 1 of 6: 1-deoxy-D-xylulose 5-phosphate reductoisomerase, gene dxr (MYCGA0920), UniProt Q7NC17, EC 1.1.1.267
  1-deoxy-D-xylulose 5-phosphate + NADPH + H(+) => 2-C-methyl-D-erythritol 4-phosphate + NADP(+) [RHEA:13717]
  Cofactors: Mg(2+), Mn(2+)
  Function: Catalyzes the NADPH-dependent rearrangement and reduction of 1-deoxy-D-xylulose-5-phosphate (DXP) to 2-C-methyl-D-erythritol 4-phosphate (MEP).
  Evidence for the pathway: by sequence model
Step 4 of 6: 2-C-methyl-D-erythritol 2,4-cyclodiphosphate synthase, gene ispF (MYCGA0240), UniProt Q7NC56, EC 4.6.1.12
  4-CDP-2-C-methyl-D-erythritol 2-phosphate = 2-C-methyl-D-erythritol 2,4-cyclic diphosphate + CMP [RHEA:23864]
  Cofactors: a divalent metal cation
  Function: Involved in the biosynthesis of isopentenyl diphosphate (IPP) and dimethylallyl diphosphate (DMAPP), two major building blocks of isoprenoid compounds. Catalyzes the conversion of 4-diphosphocytidyl-2-C-methyl-D-erythritol 2-phosphate (CDP-ME2P) to 2-C-methyl-D-erythritol 2,4-cyclodiphosphate (ME-CPP) with a corresponding release of cytidine 5-monophosphate (CMP).
  Evidence for the pathway: by sequence model
Step 5 of 6: 4-hydroxy-3-methylbut-2-en-1-yl diphosphate synthase (flavodoxin), gene ispG (MYCGA2950), UniProt Q7NBH3, EC 1.17.7.3
  (2E)-4-hydroxy-3-methylbut-2-enyl diphosphate + oxidized [flavodoxin] + H2O + 2 H(+) = 2-C-methyl-D-erythritol 2,4-cyclic diphosphate + reduced [flavodoxin] [RHEA:43604]
  Cofactors: [4Fe-4S] cluster
  Evidence for the pathway: by sequence model
